MYL7: pathway-derived functional interactions
Reactome functional interaction network. Organism: Homo sapiens.

MYL7 acts on [catalysis, same complex, shared input] CALD1, ITGA1, ITGB5, LMOD1, PXN, SORBS1, SORBS3, TLN1, TPM1, TPM2, TPM3, TPM4, VCL.
MYL7 acts on and is acted on by [catalysis, same complex, shared input] MYH11.
MYL7 acts on and is acted on by [catalysis, shared input] MYL10, MYL11, MYL12A, MYL12B, MYL5, MYL6, MYL6B, MYL9.
MYL7 is acted on by [catalysis] MYLK.
MYL7 is functionally linked, without direction, to [same reaction] CALM3.